EC 4.4.1.15: D-cysteine desulfhydrase (BRENDA) (part 1 of 2)
Reaction: D-cysteine + H2O = Sulfide + NH3 + pyruvate
Class: Lyases > Carbon-sulfur lyases > Carbon-sulfur lyases (only sub-subclass identified to date)
Synonyms: cysteine desulfhydrase, D-CDes, D-cysteine desulfhydrase, D-cysteine lyase, DCD, DCyD
BRENDA pathways: cysteine metabolism
KEGG pathways: Cysteine and methionine metabolism

Protein in Escherichia coli: deltatrpED102/F'deltatrpED102 [Nagasawa 1988, Nagasawa 1985]; various strains [Soutourina 2001]; studied in [Tarze 2007]
Natural substrates and products in Escherichia coli: D-cysteine + H2O -> sulfide + NH3 + pyruvate [Nagasawa 1988, Nagasawa 1985]; D-cysteine + H2O -> sulfide + NH3 + pyruvate (physiological function unknown, detoxification of D-cysteine suggested, contributes to utilization of D-cysteine as sulfur source) [Soutourina 2001]; extracellular production of hydrogen selenide accounts for thiol-assisted toxicity of selenite against Saccharomyces cerevisiae [Tarze 2007]
Substrates and products in Escherichia coli: 3-chloro-D-alanine + H2O -> pyruvate + NH3 + Cl- [Nagasawa 1988]; O-acetyl-D-serine + H2O -> ? (alpha,beta-elimination reaction) [Nagasawa 1988]; O-acetyl-D-serine + sulfide -> D-cysteine + ? (beta-replacement reaction) [Nagasawa 1988]; 3-chloro-D-alanine + H2O -> pyruvate + NH3 + Cl- (alpha,beta-elimination, more effective substrate than D-cysteine) [Nagasawa 1985, Soutourina 2001]; 3-chloro-D-alanine + thioglycolic acid -> S-carboxymethyl-D-cysteine (i.e. mercaptoacetic acid, beta-replacement reaction; product: product is further metabolized to form pyruvate) [Nagasawa 1985]; D-allocystathionine + H2O -> ? [Nagasawa 1985]; D-cysteine + H2O -> sulfide + NH3 + pyruvate (alpha,beta-elimination) [Nagasawa 1985]; D-cystine + H2O -> ? [Nagasawa 1985]; DL-lanthionine + H2O -> ? [Nagasawa 1985]; DL-selenocysteine + H2O -> selenide + L-alanine (very poor substrate) [Nagasawa 1985]; DL-selenocystine + H2O -> ? [Nagasawa 1985]; L-cysteine is not utilized [Nagasawa 1985, Soutourina 2001]; O-methyl-DL-serine + H2O -> ? (poor substrate) [Nagasawa 1985]; S-benzyl-D-cysteine + H2O -> benzyl hydrosulfide + pyruvate + NH3 [Nagasawa 1985]; S-carboxymethyl-D-cysteine + H2O -> mercaptoacetic acid + pyruvate + NH3 [Nagasawa 1985]; S-ethyl-D-cysteine + H2O -> ethanethiol + pyruvate + NH3 [Nagasawa 1985]; S-methyl-D-cysteine + H2O -> methanethiol + pyruvate + NH3 [Nagasawa 1985]; S-n-butyl-D-cysteine + H2O -> butane-1-thiol + pyruvate + NH3 [Nagasawa 1985]; S-n-propyl-D-cysteine + H2O -> propane-1-thiol + pyruvate + NH3 [Nagasawa 1985]; S-phenyl-D-cysteine + H2O -> benzenthiol + pyruvate + NH3 [Nagasawa 1985]; D-cysteine + H2O -> sulfide + NH3 + pyruvate [Soutourina 2001]; L-cysteine + H2O -> sulfide + NH3 + pyruvate [Tarze 2007]; L-selenocystine + H2O -> selenide + L-alanine [Tarze 2007]
Cofactors in Escherichia coli: pyridoxal 5'-phosphate (2 mol per mol enzyme) [Nagasawa 1985]; pyridoxal 5'-phosphate [Soutourina 2001]
Activators (+) in Escherichia coli: dithiothreitol [Tarze 2007]
Inhibitors (-) in Escherichia coli: AgNO3 [Nagasawa 1985]; D-penicillamine [Nagasawa 1985]; HgCl2 [Nagasawa 1985]; hydroxylamine [Nagasawa 1985]; L-cysteine (mixed type inhibition) [Nagasawa 1985]; L-Penicillamine [Nagasawa 1985]; no inhibition with EDTA and substrates [Nagasawa 1985]; p-chloromercuribenzoate [Nagasawa 1985]; phenylhydrazine [Nagasawa 1985]; Zn2+ [Nagasawa 1985]
Ki in Escherichia coli: 0.53 mM for L-cysteine [Nagasawa 1985]
KM in Escherichia coli: 0.04 mM for DL-selenocystine (30°C, pH 8.0, based on the concentration of the D-isomer, Escherichia coli) [Nagasawa 1985]; 0.11 mM for DL-lanthionine (30°C, pH 8.0, based on the concentration of the D-isomer, Escherichia coli) [Nagasawa 1985]; 0.15 mM for D-cysteine (30°C, pH 8.0) [Nagasawa 1985]; 0.22 mM for S-phenyl-D-cysteine (30°C, pH 8.0) [Nagasawa 1985]; 0.23 mM for S-n-propyl-D-cysteine (30°C, pH 8.0) [Nagasawa 1985]; 0.24 mM for S-n-butyl-D-cysteine (30°C, pH 8.0) [Nagasawa 1985]; 0.27 mM for D-Cystine (30°C, pH 8.0) [Nagasawa 1985]; 0.28 mM for S-benzyl-D-cysteine (30°C, pH 8.0) [Nagasawa 1985]; 0.29 mM for D-allocystathionine (30°C, pH 8.0) [Nagasawa 1985]; 0.42 mM for S-ethyl-D-cysteine (30°C, pH 8.0) [Nagasawa 1985]; 0.5 mM for S-methyl-D-cysteine (30°C, pH 8.0) [Nagasawa 1985]; 0.83 mM for S-carboxymethyl-D-cysteine (30°C, pH 8.0) [Nagasawa 1985]; 0.91 mM for 3-chloro-D-alanine (30°C, pH 8.0, alpha,beta-elimination) [Nagasawa 1985]; 0.3 mM for D-cysteine (37°C, pH 8.0) [Soutourina 2001]; 0.9 mM for 3-chloro-D-alanine (37°C, pH 8.0) [Soutourina 2001]
kcat in Escherichia coli: 72 s-1 for D-cysteine (37°C, pH 8.0) [Soutourina 2001]; 281 s-1 for 3-chloro-D-alanine (37°C, pH 8.0) [Soutourina 2001]
Specific activity in Escherichia coli: 13 µmol/min/mg (purified enzyme, 30°C, pH 8.0, with D-cysteine as substrate) [Nagasawa 1985]; 56.3 µmol/min/mg (purified enzyme, 30°C, pH 8.0, with 3-chloro-D-alanine as substrate) [Nagasawa 1985]
Localisation in Escherichia coli: cytoplasm [Nagasawa 1988]
Subunits in Escherichia coli: dimer (2 * 36500, SDS-PAGE) [Nagasawa 1985]
Molecular weight in Escherichia coli: 36500 Da (SDS-PAGE) [Nagasawa 1985]; 67000 Da (sedimentation equilibrium centrifugation) [Nagasawa 1985]; 70000 Da (gel filtration) [Nagasawa 1985]; 74000 Da (HPLC gel filtration) [Nagasawa 1985]; 35000 Da (SDS-PAGE, gel filtration) [Soutourina 2001]; 35150 Da (calculated from amino acid sequence including N-terminal methionine) [Soutourina 2001]
pH optimum in Escherichia coli: 9 (alpha,beta-elimination) [Nagasawa 1985]; 9.5 (beta-replacement) [Nagasawa 1985]
pH range in Escherichia coli: 7-10 [Nagasawa 1985]
Temperature optimum in Escherichia coli: 45 °C [Nagasawa 1985]
Thermal stability in Escherichia coli: 60 °C (no loss of activity within 30 min incubation, 0.1 M phosphate buffer, pH 8.0) [Nagasawa 1985]; 65 °C (11% loss of activity within 30 min incubation, 0.1 M phosphate buffer, pH 8.0) [Nagasawa 1985]; 70 °C (24% loss of activity within 30 min incubation, 0.1 M phosphate buffer, pH 8.0) [Nagasawa 1985]; 75 °C (40% loss of activity within 30 min incubation, 0.1 M phosphate buffer, pH 8.0) [Nagasawa 1985]
Storage in Escherichia coli: -20°C, 10 mM phosphate buffer, pH 7, 0.01 mM pyridoxal phosphate, 0.1 mM DTT, 0.1 mM EDTA 50% glycerol, at least 2 months, no loss of activity [Nagasawa 1985]
Cloning in Escherichia coli: overexpressed in host strain, enables Escherichia coli to utilize D-cysteine as sole sulfur source [Soutourina 2001]
Purification in Escherichia coli: purified from Escherichia coli XL1-Blue cells harboring plasmid pKKyedO [Tarze 2007]
Names used in Escherichia coli: D-cysteine desulfhydrase [Tarze 2007]

Protein in Arabidopsis thaliana: ecotype C24 [Riemenschneider 2005]; DCD (F4HYF3) [Jin 2011]
Natural substrates and products in Arabidopsis thaliana: D-cysteine + H2O -> sulfide + NH3 + pyruvate [Riemenschneider 2005]
Substrates and products in Arabidopsis thaliana: D-cysteine + H2O -> sulfide + NH3 + pyruvate (37°C, pH 8.0) [Riemenschneider 2005]; L-cysteine + H2O -> sulfide + NH3 + pyruvate (5% activity compared to D-cysteine) [Riemenschneider 2005]
Cofactors in Arabidopsis thaliana: pyridoxal 5'-phosphate [Riemenschneider 2005, Jin 2011]
Inhibitors (-) in Arabidopsis thaliana: aminooxy acetic acid (at 10 microM, IC50 value is 0.0305 mM) [Riemenschneider 2005]; hydroxylamine (at 10 microM, IC50 value is 0.0159 mM) [Riemenschneider 2005]
IC50 in Arabidopsis thaliana: 0.0159 mM for hydroxylamine (at 10 microM, IC50 value is 0.0159 mM) [Riemenschneider 2005]; 0.0305 mM for aminooxy acetic acid (at 10 microM, IC50 value is 0.0305 mM) [Riemenschneider 2005]
KM in Arabidopsis thaliana: 0.25 mM for D-cysteine (purified recombinant mature protein) [Riemenschneider 2005]
kcat in Arabidopsis thaliana: 6 s-1 for D-cysteine [Riemenschneider 2005]
Function in Arabidopsis thaliana: metabolism (the two cysteine desulfhydrases, L-cysteine desulfhydrase and D-cysteine desulfhydrase, are mainly responsible for the degradation of cysteine in order to generate H2S, they show similar expression patterns in tissues) [Jin 2011]; physiological function (D-cysteine desulfhydrase is one of two enzymes mainly responsible for the degradation of cysteine in order to generate H2S, the most important is L-cysteine desulfhydrase, EC 4.4.1.1. Gene expression regulation relationship to drought tolerance in Arabidopsis thaliana, protective effect of H2S against drought, and H2S induces stomatal closure, overview) [Jin 2011]
Expression in Arabidopsis thaliana: down-regulated (the enzyme expression levels gradually increases in an age-dependent manner) [Jin 2011]; up-regulated (H2S fumigation stimulates the expression of drought associated genes. The enzyme is strongly induced by drought stress, with a maximum accumulation after 6 h, overview) [Jin 2011]
Localisation in Arabidopsis thaliana: mitochondrion [Riemenschneider 2005]
Source tissue in Arabidopsis thaliana: cauline leaf (high expression) [Jin 2011]; flower [Jin 2011]; the enzyme expression levels gradually increase in an age-dependent manner, expression profiling, overview [Jin 2011]; root [Jin 2011]; rosette leaf [Jin 2011]; seedling [Jin 2011]; stem (high expression) [Jin 2011]
Subunits in Arabidopsis thaliana: x * 42000, SDS-PAGE, unprocessed protein [Riemenschneider 2005]; x * 43000, SDS-PAGE, mature protein [Riemenschneider 2005]; x * 44000, SDS-PAGE, post-translationally modified protein [Riemenschneider 2005]
Molecular weight in Arabidopsis thaliana: 41700 Da (monomer, mature protein without N-terminal extension, calculated from amino acid sequence) [Riemenschneider 2005]; 42000 Da (x * 42000, SDS-PAGE, unprocessed protein) [Riemenschneider 2005]; 43000 Da (x * 43000, SDS-PAGE, mature protein) [Riemenschneider 2005]; 43900 Da (monomer, calculated from amino acid sequence) [Riemenschneider 2005]; 44000 Da (x * 44000, SDS-PAGE, post-translationally modified protein) [Riemenschneider 2005]
pH optimum in Arabidopsis thaliana: 8 [Riemenschneider 2005]
Temperature range in Arabidopsis thaliana: loss of activity at 50°C, no activity at 60°C. The enzyme is also very sensitive to freezing. One freeze-thaw cycle leads to a loss of activity of 75%. [Riemenschneider 2005]
pI in Arabidopsis thaliana: 4.34 (mature protein without N-terminal extension, calculated from amino acid sequence) [Riemenschneider 2005]; 7.2 (calculated from amino acid sequence) [Riemenschneider 2005]
Stability in Arabidopsis thaliana: glycerol, pyridoxal-5'-phosphate, dithiothreitol and EDTA do not increase the stability of the protein after freezing [Riemenschneider 2005]
Cloning in Arabidopsis thaliana: expression in Escherichia coli [Riemenschneider 2005]; semi-quantitative reverse transcription-PCR analysis [Jin 2011]
Purification in Arabidopsis thaliana: recombinant protein [Riemenschneider 2005]
Names used in Arabidopsis thaliana: D-CDes [Riemenschneider 2005]; D-cysteine desulfhydrase [Riemenschneider 2005]; DCD [Jin 2011]

Protein in Spinacia oleracea: studied in [Schmidt 1982, Schmidt 1987]
Natural substrates and products in Spinacia oleracea: D-cysteine + H2O -> sulfide + NH3 + pyruvate (product: more sulfide than pyruvate and ammonium formed) [Schmidt 1982]; D-cysteine + H2O -> sulfide + NH3 + pyruvate (plant sulfur metabolism; product: additional product suggested) [Schmidt 1987]; D-cysteine + H2O -> sulfide + NH3 + pyruvate (plant sulfur metabolism; product: more sulfide than pyruvate and ammonium formed) [Schmidt 1987]
Substrates and products in Spinacia oleracea: L-cysteine is not utilized [Schmidt 1982, Schmidt 1987]; D-cysteine + H2O -> sulfide + NH3 + pyruvate (very specific, no activity with L-cysteine, mercaptoacetic acid, mercaptoethanol, D-cystine, L-cystine, cysteamine, L-cysteine methylester and dithioerythritol; product: additional product suggested) [Schmidt 1987]; D-cysteine + H2O -> sulfide + NH3 + pyruvate (very specific, no activity with L-cysteine, mercaptoacetic acid, mercaptoethanol, D-cystine, L-cystine, cysteamine, L-cysteine methylester and dithioerythritol; product: more sulfide than pyruvate and ammonium formed) [Schmidt 1987]
Cofactors in Spinacia oleracea: pyridoxal 5'-phosphate [Schmidt 1987]
Activators (+) in Spinacia oleracea: dithiothreitol (probably by preventing autooxidation of substrate) [Schmidt 1987]
Inhibitors (-) in Spinacia oleracea: Fe2+ [Schmidt 1982]; Ni2+ [Schmidt 1982, Schmidt 1987]; Zn2+ [Schmidt 1982]; aminooxyacetic acid [Schmidt 1987]; Co2+ [Schmidt 1987]; hydroxylamine [Schmidt 1987]
KM in Spinacia oleracea: 0.14 mM for D-cysteine (37°C, pH 9.0) [Schmidt 1982]
Specific activity in Spinacia oleracea: 0.01 µmol/min/mg (purified enzyme, 37°C, pH 9.0) [Schmidt 1987]
Source tissue in Spinacia oleracea: leaf [Schmidt 1982, Schmidt 1987]
Molecular weight in Spinacia oleracea: 67000 Da (gel filtration) [Schmidt 1982]
pH optimum in Spinacia oleracea: 8.5-9 [Schmidt 1982]
pH range in Spinacia oleracea: 7-11 [Schmidt 1982]
Storage in Spinacia oleracea: -18°C [Schmidt 1982]

Protein in Solanum lycopersicum: B2MWN0 (bony best variety) [Todorovic 2008]
Natural substrates and products in Solanum lycopersicum: D-cysteine + H2O -> sulfide + NH3 + pyruvate [Todorovic 2008]; Site-directed mutagenesis shows that altering only two amino acid residues within the predicted active site served to change the enzyme from D-cysteine desulfhydrase to 1-aminocyclopropane-1-carboxylate deaminase. [Todorovic 2008]
Inhibitors (-) in Solanum lycopersicum: aminooxyacetic acid (0.005-1 mM, enzymatic activity is progressively inhibited as the aminooxyacetic acid concentration is increased) [Todorovic 2008]
Ki in Solanum lycopersicum: 0.0033 mM for aminooxyacetic acid (value bases on non-linear regression) [Todorovic 2008]
KM in Solanum lycopersicum: 0.21 mM for D-cysteine (pH 8.0 at 37°C) [Todorovic 2008]
kcat in Solanum lycopersicum: 13800 s-1 for D-cysteine [Todorovic 2008]
Specific activity in Solanum lycopersicum: activity below detection, D-cysteine desulfhydrase activity in double mutant S358E/T386L [Todorovic 2008]; activity below detection, D-cysteine desulfhydrase activity in mutant S358E. Serine at 358 residue is essential for D-cysteine desulfhydrase activity. [Todorovic 2008]; 0.6653 µmol/min/mg (D-cysteine desulfhydrase activity in mutant T386L. Changing the threonine 386 residue alone reduces the activity of the enzyme substantially of about 11.5% of the native recombinant enzyme, although it does not cause complete loss of activity.) [Todorovic 2008]; 5.784 µmol/min/mg (D-cysteine desulfhydrase activity in wild-type) [Todorovic 2008]
Source tissue in Solanum lycopersicum: fruit (collected at the breaker stage, which is defined as the stage where first spot of pink/red color appears at the blossom end) [Todorovic 2008]; leaf (collected at the mature green stage) [Todorovic 2008]
Variants in Solanum lycopersicum: S358E (By site-directed mutagenesis. The single mutants of the tomato enzyme are constructed using pET30 Xa/LIC with the full-length putative ACC deaminase as the template) [Todorovic 2008]; S358E/T386L (The double mutant is constructed using an additional round of mutagenesis and with the S358E single mutant as the template) [Todorovic 2008]
Molecular weight in Solanum lycopersicum: 51480 Da (recombinant protein is determined by mass spectrometry) [Todorovic 2008]
pH optimum in Solanum lycopersicum: 7.6 (with estimated 6.7 (pKa1) and 8.9 (pKa2)) [Todorovic 2008]
Temperature optimum in Solanum lycopersicum: 30 °C [Todorovic 2008]
Thermal stability in Solanum lycopersicum: 50 °C (The enzyme is found to be very stable with almost 80% of its activity still remaining at 50°C) [Todorovic 2008]
Cloning in Solanum lycopersicum: Expression of all recombinant proteins and mutants is carried out in Escherichia coli BL21. Altering of only two amino acid residues within the predicted active site served to change the enzyme from D-cysteine desulfhydrase to ACC deaminase. [Todorovic 2008]
Purification in Solanum lycopersicum: The recombinant protein expressed with an N-terminal 6xHis-tag is purified under native/non-denaturing conditions using Ni-NTA Superflow resin [Todorovic 2008]
Names used in Solanum lycopersicum: D-cysteine desulfhydrase [Todorovic 2008]

Protein in Oryza sativa Japonica Group: DCD1 (Q6ZHE5) (cultivarWuyunjing 7) [Zhou 2020]
Natural substrates and products in Oryza sativa Japonica Group: D-cysteine + H2O -> sulfide + NH3 + pyruvate [Zhou 2020]
Substrates and products in Oryza sativa Japonica Group: D-cysteine + H2O -> sulfide + NH3 + pyruvate (100% activity) [Zhou 2020]; L-cysteine + H2O -> ? (0.03% activity compared to D-cysteine) [Zhou 2020]; neither activities of 1-aminocyclopropane-1-carboxylate deaminase nor O-acetyl-L-serine (thiol) lyase can be detected from the recombinant protein [Zhou 2020]
KM in Oryza sativa Japonica Group: 0.13 mM for D-cysteine (at pH 8.5 and 37°C) [Zhou 2020]
Specific activity in Oryza sativa Japonica Group: 0.015 µmol/min/mg (with L-cysteine as substrate, at pH 8.5 and 37°C) [Zhou 2020]; 43.36 µmol/min/mg (with D-cysteine as substrate, at pH 8.5 and 37°C) [Zhou 2020]
Function in Oryza sativa Japonica Group: physiological function (the protein is a potentially important endogenous H2S producing enzyme in rice, which may play an important role in plant growth regulators and chemical stimuli) [Zhou 2020]
Localisation in Oryza sativa Japonica Group: chloroplast [Zhou 2020]
Source tissue in Oryza sativa Japonica Group: seedling [Zhou 2020]
Variants in Oryza sativa Japonica Group: S357E (the mutation almost fully abolishes the enzyme activity) [Zhou 2020]; S357E/T589L (the mutations almost fully abolish the enzyme activity) [Zhou 2020]; T389L (the mutant retains 3.7% activity compared to the wild type enzyme) [Zhou 2020]
Subunits in Oryza sativa Japonica Group: x * 48000, SDS-PAGE [Zhou 2020]
pH optimum in Oryza sativa Japonica Group: 8.5 [Zhou 2020]
Temperature optimum in Oryza sativa Japonica Group: 35 °C [Zhou 2020]
pI in Oryza sativa Japonica Group: 7.1 (calculated from amino acid sequence) [Zhou 2020]
Cloning in Oryza sativa Japonica Group: expressed in Escherichia coli Rosetta (DE3) cells [Zhou 2020]
Purification in Oryza sativa Japonica Group: Ni-NTA column chromatography [Zhou 2020]
Names used in Oryza sativa Japonica Group: D-CDes [Zhou 2020]; DCD1 [Zhou 2020]

Protein in Salmonella enterica subsp. enterica serovar Typhimurium: dcyD (Q8ZNT7) [Bharath 2012]
Natural substrates and products in Salmonella enterica subsp. enterica serovar Typhimurium: D-cysteine + H2O -> sulfide + NH3 + pyruvate [Bharath 2012]
Substrates and products in Salmonella enterica subsp. enterica serovar Typhimurium: D-cysteine + H2O -> sulfide + NH3 + pyruvate (Ser78 and Gln77 are key determinants of enzyme specificity and the phenolate of Tyr287 is responsible for Calpha proton abstraction from D-Cys) [Bharath 2012]; the enzyme is also active with beta-chloro-D-alanine which is converted to pyruvate, chloride, and NH3, EC 4.5.1.2. D-Ser is a poor substrate while the enzyme is inactive with respect to L-Ser and 1-amino-1-carboxy cyclopropane, substrate specificity and ligand binding structures, detailed overview. Ser78 and Gln77 are key determinants of enzyme specificity and the phenolate of Tyr287 is responsible for Calpha proton abstraction from D-Cys [Bharath 2012]
Cofactors in Salmonella enterica subsp. enterica serovar Typhimurium: pyridoxal 5'-phosphate (a fold type II pyridoxal 5'-phosphate-dependent enzyme) [Bharath 2012]
KM in Salmonella enterica subsp. enterica serovar Typhimurium: 0.34 mM for D-cysteine (recombinant His6-tagged enzyme, pH and temperature not specified in the publication) [Bharath 2012]
Function in Salmonella enterica subsp. enterica serovar Typhimurium: evolution (the enzyme structurally belongs to the fold type II pyridoxal 5'-phosphate-dependent enzyme family) [Bharath 2012]; active site structure analysis and comparisons, residue Tr287 is important for catalysis, while His80 and Tyr261 may not be directly involved in the degradation of D-Cys, overview [Bharath 2012]
Variants in Salmonella enterica subsp. enterica serovar Typhimurium: H80Q (site-directed mutagenesis, the mutant shows altered substrate specificity and activity compared to the wild-type enzyme) [Bharath 2012]; Q77H (site-directed mutagenesis, the mutant is inactive with respect to D-Cys, but retains significant 30% activity with beta-chloro-D-alanine) [Bharath 2012]; S78A (site-directed mutagenesis, the mutant is inactive with respect to D-Cys, but retains significant 20% activity with beta-chloro-D-alanine) [Bharath 2012]; T288E (site-directed mutagenesis, the mutant shows altered substrate specificity and activity compared to the wild-type enzyme) [Bharath 2012]; T315L/T288E (site-directed mutagenesis, the mutant shows altered substrate specificity and activity compared to the wild-type enzyme) [Bharath 2012]; Y261F (site-directed mutagenesis, the mutant shows altered substrate specificity and activity compared to the wild-type enzyme) [Bharath 2012]; Y287F (site-directed mutagenesis, inactive mutant with all substrates tested) [Bharath 2012]
Subunits in Salmonella enterica subsp. enterica serovar Typhimurium: the polypeptide fold of the enzyme consists of a small domain (residues 48161) and a large domain (residues 1-47 and 162-328) [Bharath 2012]
Crystal structure in Salmonella enterica subsp. enterica serovar Typhimurium: purified enzyme in complex with D-Cys, beta-chloro-D-alanine, 1-amino-1-carboxy cyclopropane, D-Ser, L-Ser, D-cycloserine, and L-cycloserine, X-ray diffraction structure determination and analysis at 1.7-2.6 A resolution, modeling [Bharath 2012]
Cloning in Salmonella enterica subsp. enterica serovar Typhimurium: epression of His6-tagged enzyme in Escherichia coli [Bharath 2012]
Purification in Salmonella enterica subsp. enterica serovar Typhimurium: recombinant His6-tagged enzyme from Escherichia coli by nickel affinity chromatography [Bharath 2012]
Names used in Salmonella enterica subsp. enterica serovar Typhimurium: DCyD [Bharath 2012]

Protein in Pseudomonas putida: studied in [Nagasawa 1988, Todorovic 2008]
Natural substrates and products in Pseudomonas putida: D-cysteine + H2O -> sulfide + NH3 + pyruvate [Nagasawa 1988, Todorovic 2008]; Site-directed mutagenesis shows that altering two amino acid residues at the same positions within the active site of tive site served to change the enzyme from D-cysteine desulfhydrase to deaminase from Pseudomonas putida UW4 the enzyme is converted into D-cysteine desulfhydrase. [Todorovic 2008]
Substrates and products in Pseudomonas putida: 3-chloro-D-alanine + H2O -> pyruvate + NH3 + Cl- [Nagasawa 1988]
Inhibitors (-) in Pseudomonas putida: aminooxyacetic acid (0.005-1 mM, enzymatic activity is progressively inhibited as the aminooxyacetic acid concentration is increased) [Todorovic 2008]
KM in Pseudomonas putida: 0.34 mM for D-cysteine (double mutant Pseudomonas putida E295S/L322T) [Todorovic 2008]
kcat in Pseudomonas putida: 654 s-1 for D-cysteine (double mutant Pseudomonas putida E295S+L322T) [Todorovic 2008]
Specific activity in Pseudomonas putida: 0.001594 µmol/min/mg (D-cysteine desulfhydrase activity in WT) [Todorovic 2008]; 0.0356 µmol/min/mg (D-cysteine desulfhydrase activity in mutant E295S) [Todorovic 2008]; 0.1475 µmol/min/mg (D-cysteine desulfhydrase activity in double mutant E295S/L322T) [Todorovic 2008]
Localisation in Pseudomonas putida: cytoplasm [Nagasawa 1988]
Variants in Pseudomonas putida: E295S (By site-directed mutagenesis. The Pseudomonas putida UW4 single mutant is constructed using pET30a (+) with the full-length ACC deaminase as the template) [Todorovic 2008]; E295S/L322T (The double mutant is constructed using the E295S mutant as the template.) [Todorovic 2008]
pH optimum in Pseudomonas putida: 8 (assay at) [Todorovic 2008]
Temperature optimum in Pseudomonas putida: 37 °C (assay at) [Todorovic 2008]
Cloning in Pseudomonas putida: cloning into the pET30a (+) vector at the EcoRV/HindIII sites, all single and double mutants are constructed using a Phusion Site Directed Mutagenesis Kit. [Todorovic 2008]
Purification in Pseudomonas putida: Recombinant protein expressed with an N-terminal 6xHis-tag is purified under native/non-denaturing conditions using Ni-NTA Superflow resin. [Todorovic 2008]
Names used in Pseudomonas putida: D-cysteine desulfhydrase [Todorovic 2008]

Protein in Synechococcus elongatus: strain PCC7942 [Jain 2006]
Substrates and products in Synechococcus elongatus: D-cysteine + H2O -> sulfide + NH3 + pyruvate [Jain 2006]
KM in Synechococcus elongatus: 0.05 mM for D-cysteine [Jain 2006]
Specific activity in Synechococcus elongatus: 0.01 µmol/min/mg (growth of the bacteria with p-nitrophenlysulfate as sulfur source) [Jain 2006]; 0.012 µmol/min/mg (growth of the bacteria with methionine as sulfur source) [Jain 2006]; 0.0123 µmol/min/mg (after partial purification) [Jain 2006]; 0.018 µmol/min/mg (growth of the bacteria with L-cysteine as sulfur) [Jain 2006]; 0.018 µmol/min/mg (growth of the bacteria with Na2S2O3 and p-nitrophenlysulfate as sulfur) [Jain 2006]; 0.018 µmol/min/mg (growth of the bacteria with Na2S2O3 as sulfur source) [Jain 2006]; 0.02 µmol/min/mg (growth of the bacteria with MgSO4 and p-nitrophenlysulfate as sulfur source) [Jain 2006]; 0.022 µmol/min/mg (growth of the bacteria with MgSO4 as sulfur source) [Jain 2006]; 0.03 µmol/min/mg (growth of the bacteria with MgSO4 and Na2S2O3 as sulfur source) [Jain 2006]; 0.035 µmol/min/mg (growth of the bacteria with reduced glutathione as sulfur source) [Jain 2006]
Purification in Synechococcus elongatus: partially by Sephadex G-100 and DEAE column chromatography [Jain 2006]
Names used in Synechococcus elongatus: cysteine desulfhydrase (CD) [Jain 2006]; D-cysteine desulfhydrase [Jain 2006]

Protein in Cucurbita pepo: cv. small sugar pumpkin [Rennenberg 1987]; studied in [Schuetz 1991]
Natural substrates and products in Cucurbita pepo: D-cysteine + H2O -> sulfide + NH3 + pyruvate (plant sulfur metabolism) [Rennenberg 1987]; D-cysteine + H2O -> sulfide + NH3 + pyruvate [Schuetz 1991]
Substrates and products in Cucurbita pepo: D-cysteine + H2O -> sulfide + NH3 + pyruvate [Rennenberg 1987]
Inhibitors (-) in Cucurbita pepo: NH4+ [Rennenberg 1987]; pyruvate [Rennenberg 1987]; (1-aminoethyl)phosphonic acid [Schuetz 1991]; aminooxyacetic acid [Schuetz 1991]; NH2OH [Schuetz 1991]
Localisation in Cucurbita pepo: cytoplasm [Rennenberg 1987]
Source tissue in Cucurbita pepo: leaf [Rennenberg 1987]; cotyledon [Schuetz 1991]; leaf (primary leaf) [Schuetz 1991]

Protein in [Chlorella] fusca: green alga, strain 211-8b, formerly Chlorella pyrenoidosa strain 211-8b [Schmidt 1983]
Natural substrates and products in [Chlorella] fusca: D-cysteine + H2O -> sulfide + NH3 + pyruvate (product: additional product suggested) [Schmidt 1983]; D-cysteine + H2O -> sulfide + NH3 + pyruvate (product: more sulfide than pyruvate and ammonium formed) [Schmidt 1983]
Substrates and products in [Chlorella] fusca: D-cysteine + H2O -> sulfide + NH3 + pyruvate (very specific, only traces of activity with mercaptoacetic acid, mercaptoethanol, D-cystine, L-cystine, cysteamine, L-cysteine methylester; product: additional product suggested) [Schmidt 1983]; D-cysteine + H2O -> sulfide + NH3 + pyruvate (very specific, only traces of activity with mercaptoacetic acid, mercaptoethanol, D-cystine, L-cystine, cysteamine, L-cysteine methylester; product: more sulfide than pyruvate and ammonium formed) [Schmidt 1983]; L-cysteine is not utilized [Schmidt 1983]
Inhibitors (-) in [Chlorella] fusca: Fe2+ [Schmidt 1983]; Ni2+ [Schmidt 1983]; Zn2+ [Schmidt 1983]
KM in [Chlorella] fusca: 0.16 mM for D-cysteine (37°C, pH 9.0) [Schmidt 1983]
Specific activity in [Chlorella] fusca: 0.21 µmol/min/mg (purified enzyme, 37°C, pH 9.0) [Schmidt 1983]
pH optimum in [Chlorella] fusca: 8.5-9 [Schmidt 1983]
pH range in [Chlorella] fusca: 7-11 [Schmidt 1983]

Protein in Methylorubrum extorquens: dcyD (C5AQP6) [Ekimova 2018]
Substrates and products in Methylorubrum extorquens: D-cysteine + H2O -> sulfide + NH3 + pyruvate [Ekimova 2018]; no substrate: L-cysteine, 1-aminocyclopropane-1-carboxylate [Ekimova 2018]
KM in Methylorubrum extorquens: 0.46 mM for D-cysteine (pH 7.4, 30°C) [Ekimova 2018]
kcat in Methylorubrum extorquens: 5.2 s-1 for D-cysteine (pH 7.4, 30°C) [Ekimova 2018]
kcat/KM in Methylorubrum extorquens: 11.3 mM-1 s-1 for D-cysteine (pH 7.4, 30°C) [Ekimova 2018]
Molecular weight in Methylorubrum extorquens: 72000 Da (PAGE) [Ekimova 2018]
pH optimum in Methylorubrum extorquens: 9 [Ekimova 2018]
Temperature optimum in Methylorubrum extorquens: 65 °C [Ekimova 2018]
Names used in Methylorubrum extorquens: DCyD [Ekimova 2018]

References:
[Nagasawa 1988] Nagasawa, T.; Ishii, T.; Yamada, H. Physiological comparison of D-cysteine desulfhydrase of Escherichia coli with 3-chloro-D-alanine dehydrochlorinase of Pseudomonas putida CR 1-1 (1988), Arch. Microbiol., 149, 413-416.
[Nagasawa 1985] Nagasawa, T.; Ishii, T.; Kumagai, H.; Yamada, H. D-Cysteine desulfhydrase of Escherichia coli. Purification and characterization (1985), Eur. J. Biochem., 153, 541-551.
[Schmidt 1982] Schmidt, A. A cysteine desulfhydrase from spinach leaves specific for D-cysteine (1982), Z. Pflanzenphysiol., 107, 295-300.
[Schmidt 1983] Schmidt, A.; Erdle, I. A cysteine desulfhydrase specific for D-cysteine from the green alga Chlorella fusca (1983), Z. Naturforsch. C, 38 c, 428-435.
[Schmidt 1987] Schmidt, A. D-cysteine desulfhydrase from spinach (1987), Methods Enzymol., 143, 449-453.
[Rennenberg 1987] Rennenberg, H.; Arabatzis, N.; Grundel, I. Cysteine desulphydrase activity in higher plants: evidence for the action of L- and D-cysteine specific enzymes (1987), Phytochemistry, 26, 1583-1589.
[Schuetz 1991] Schuetz, B.; De Kok, L.J.; Rennenberg, H. Thiol accumulation and cysteine desulfhydrase activity in hydrogen sulfide-fumigated leaves and leaf homogenates of cucurbit plants (1991), Plant Cell Physiol., 32, 733-736.
[Soutourina 2001] Soutourina, J.; Blanquet, S.; Plateau, P. Role of D-cysteine desulfhydrase in the adaptation of Escherichia coli to D-cysteine (2001), J. Biol. Chem., 276, 40864-40872.
[Riemenschneider 2005] Riemenschneider, A.; Wegele, R.; Schmidt, A.; Papenbrock, J. Isolation and characterization of a D-cysteine desulfhydrase protein from Arabidopsis thaliana (2005), FEBS J., 272, 1291-1304.
[Jain 2006] Jain, A.; Verma, D.; Bagchi, D. Catalytic and regulatory properties of sulphur metabolizing enzymes in cyanobacterium Synechococcus elongatus PCC 7942 (2006), Indian J. Exp. Biol., 44, 767-772.
[Tarze 2007] Tarze, A.; Dauplais, M.; Grigoras, I.; Lazard, M.; Ha-Duong, N.T.; Barbier, F.; Blanquet, S.; Plateau, P. Extracellular production of hydrogen selenide accounts for thiol-assisted toxicity of selenite against Saccharomyces cerevisiae (2007), J. Biol. Chem., 282, 8759-8767.
[Todorovic 2008] Todorovic, B.; Glick, B.R. The interconversion of ACC deaminase and D-cysteine desulfhydrase by diected mutagenesis (2008), Planta, 229, 193-205.
[Jin 2011] Jin, Z.; Shen, J.; Qiao, Z.; Yang, G.; Wang, R.; Pei, Y. Hydrogen sulfide improves drought resistance in Arabidopsis thaliana (2011), Biochem. Biophys. Res. Commun., 414, 481-486.
[Bharath 2012] Bharath, S.R.; Bisht, S.; Harijan, R.K.; Savithri, H.S.; Murthy, M.R. Structural and mutational studies on substrate specificity and catalysis of Salmonella typhimurium D-cysteine desulfhydrase (2012), PLoS ONE, 7, e36267.
[Ekimova 2018] Ekimova, G.; Fedorov, D.; Tani, A.; Doronina, N.; Trotsenko, Y. Distribution of 1-aminocyclopropane-1-carboxylate deaminase and d-cysteine desulfhydrase genes among type species of the genus Methylobacterium (2018), Antonie van Leeuwenhoek, 111, 1723-1734 .
[Zhou 2020] Zhou, H.; Guan, W.; Zhou, M.; Shen, J.; Liu, X.; Wu, D.; Yin, X.; Xie, Y. Cloning and characterization of a gene encoding true D-cysteine desulfhydrase from Oryza sativa (2020), Plant Mol. Biol. Rep., 38, 95-113.